DMT;SLC;SLC35
Organism: Homo sapiens
Source: Almen2009, classes

Members (17):
SLC35A1, SLC35A2, SLC35A4, SLC35A5, SLC35B3, SLC35B4, SLC35C1, SLC35D1, SLC35D2, SLC35D3, SLC35E1, SLC35E3, SLC35E4, SLC35F1, SLC35F2, SLC35F3, SLC35F5